bathophenanthroline
Homo sapiens, Comparative Toxicogenomics Database, MeSH C006686

Bathophenanthroline results in increased metabolism of protein:
- APP (PMID 10940226)

Interactions in context:
- [copper(II) nitrate binds to bathophenanthroline binds to Quinolones] which results in increased expression of CYP1A1 mRNA (PMID 27180721)
